mir-36 (WB:WBGene00003264)
GO-CAM causal activity model. Organism: Caenorhabditis elegans.

Annotated activities:
- mir-36 has mRNA binding [PMID 11679671]
- mir-36 acts in RNA destabilization [PMID 11679671]